L-threonine biosynthesis in Desulfitobacterium hafniense (strain DSM 10664 / DCB-2)

Class: Amino-acid biosynthesis

Sub-pathway: L-threonine from L-aspartate
Step 4 of 5: Homoserine kinase, gene thrB (Dhaf_2478), UniProt B8FU92, EC 2.7.1.39
  L-homoserine + ATP = O-phospho-L-homoserine + ADP + H(+) [RHEA:13985]
  Location: Cytoplasm
  Evidence for the pathway: by sequence model
